Pathway figure: Establishment, maintenance and erasing of 5mC in plants
Paper: Small DNA Methylation, Big Player in Plant Abiotic Stress Responses and Memory. Junzhong Liu, et al. Front Plant Sci. 2020;11:595603. PMC7758401, FIGURE 1
Possible Homo sapiens genes, matched automatically to the figure's text: TES, AGO4, AGO2

Caption: The establishment, maintenance and erasing of 5mC in plants. (A) The diverse small RNAs-generating pathways involved in RNA-directed DNA methylation (RdDM). The small RNAs-generating pathways in the canonical Pol IV -RDR2-DCL3-dependent RdDM pathway, Pol II-DCL3 RdDM pathway, RDR6 RdDM pathway, RDR6-DCL3 RdDM pathway, Pol IV-NERD RdDM pathway, and dicer-independent RdDM, are briefly presented, respectively (). (B) The establishment of 5mC in plants. 21–24-nt siRNAs or miRNAs, which are loaded onto AGO2 or AGO4/6, base-pair with Pol V-generated nascent scaffold transcript of target loci, resulting in the DRM2 recruitment and DNA methylation at the source loci with the aid of RNA binding proteins, methylated DNA binding proteins, chromatin-remodeling complex and histone modification-associated proteins (; ). (C) The maintenance of 5mC in different contexts. CG, CHG and asymmetric CHH methylation are maintained by MET1, CMT3/CMT2, DRM2/CMT2, respectively. It is needed to note that CMT3 and SUVH4/5/6 form a self-reinforcing feedback loop between mCHG and H3K9me (; ). (D) The erasing of 5mC through active and passive demethylation pathway. In the passive demethylation, 5mC is diluted during DNA replication. In the active demethylation pathway, four bifunctional 5mC DNA glycosylases-apurinic/apyrimidinic lyases, DME, ROS1 and its homologs DML2 and DML3, catalyze the active removal of 5-methylcytosine from all sequence contexts through the base excision repair pathway (). The proteins are represented in circles. The regulatory pathways are indicated with solid arrows. Abbreviations: mC, methylated cytosine; Pol IV, Polymerase IV; RDR, RNA-DEPENDENT RNA POLYMERASE; DCL, DICER-LIKE; NERD, NEEDED FOR RDR2-INDEPENDENT DNA METHYLATION; AGO, ARGONAUTE; MET1, METHYLTRANSFERASE 1; CMT, CHROMOMETHYLASE; DRM2, DOMAINS REARRANGED METHYLTRANSFERASE 2; SUVH4/5/6, SU(VAR)3-9 HOMOLOGUE; DME, DEMETER; ROS1, REPRESSOR OF SILENCING 1; DML, DME-LIKE 2.
